alpha-D-GalA-(1->4)-beta-D-GlcA-(1->4)-beta-D-Glc-DolP (cpd32706) in ModelSEED biochemistry

formula C73H118O21P, charge -3, mass 1362.696; SMILES C/C(=C/CC/C(C)=C\CC/C(C)=C\CC/C(C)=C\CCC(C)CCOP(=O)([O-])O[C@H]1O[C@H](CO)[C@@H](O[C@@H]2O[C@H](C(=O)[O-])[C@@H](O[C@H]3O[C@H](C(=O)[O-])[C@H](O)[C@H](O)[C@H]3O)[C@H](O)[C@H]2O)[C@H](O)[C@H]1O)CC/C=C(/C)CC/C=C(/C)CC/C=C(/C)CC/C=C(\C)CC/C=C(\C)CCCC(C)C; InChIKey RQLSKGGBUZXVIW-TZIQLJRYSA-K

Synonyms: alpha-D-GalA-(1->4)-beta-D-GlcA-(1->4)-alpha-D-Glc-DolP; alpha-D-galacturonosyl-(1->4)-beta-D-glucuronosyl-(1->4)-alpha-D-glucosyl-(C55 omega-saturated dolichyl phosphate); alpha-D-galacturonosyl-(1->4)-beta-D-glucuronosyl-(1->4)-beta-D-glucosyl-(C55 omega-saturated dolichyl phosphate)

MetaCyc CPD-20702

Formed in:
- beta-D-GlcA-(1->4)-beta-D-GlcA-(1->4)-beta-D-Glc-DolP <=> alpha-D-GalA-(1->4)-beta-D-GlcA-(1->4)-beta-D-Glc-DolP (rxn43032)
Consumed in:
- UDPglucuronate + alpha-D-GalA-(1->4)-beta-D-GlcA-(1->4)-beta-D-Glc-DolP <=> UDP + H+ + beta-D-GlcA-(1->4)-alpha-D-GalA-(1->4)-beta-D-GlcA-(1->4)-beta-D-Glc-DolP (rxn46620)